EC 4.2.3.53: (+)-endo-beta-bergamotene synthase [(2Z,6Z)-farnesyl diphosphate cyclizing] (BRENDA)
Reaction: (2Z,6Z)-farnesyl diphosphate = (+)-endo-beta-bergamotene + diphosphate
Class: Lyases > Carbon-oxygen lyases > Acting on phosphates
Synonyms: SBS
MetaCyc pathways: bergamotene biosynthesis II

Sallaud, C.; Rontein, D.; Onillon, S.; Jabe, F.; Duffé, P.; Giacalone, C.; Thoraval, S.; Escoffier, C.; Herbette, G.; Leonhardt, N.; Causse, M.; Tissier, A. A novel pathway for sesquiterpene biosynthesis from Z,Z-farnesyl pyrophosphate in the wild tomato Solanum habrochaites (2009), Plant Cell, 21, 301-317.
Organisms: Solanum habrochaites
Protein: SBS (B8XA41)
Reaction and mechanism: (2Z,6Z)-farnesyl diphosphate = (+)-endo-beta-bergamotene + diphosphate (following dephosphorylation of (2Z,6Z)-farnesyl diphosphate, the (2Z,6Z)-farnesyl carbocation is converted to either the (6R)- or the (6S)-bisabolyl cations depending on the stereochemistry of the 6,1 closure. The (6R)-bisabolyl cation will then lead to the formation of (+)-alpha-santalene, while the (6S)-bisabolyl cation will give rise to (-)-endo-alpha-bergamotene and (+)-endo-beta-bergamotene. Small amounts of (-)-epi-beta-santalene are also formed from the (6R)-bisabolyl cation and small amounts of (-)-exo-alpha-bergamotene are formed from the (6S)-bisabolyl cation)
Natural substrates and products: (2Z,6Z)-farnesyl diphosphate -> (+)-endo-beta-bergamotene + diphosphate (involved in sesquiterpene biosynthesis. The enzyme synthesizes a mixture of sesquiterpenoids from (2Z,6Z)-farnesyl diphosphate. Following dephosphorylation of (2Z,6Z)-farnesyl diphosphate, the (2Z,6Z)-farnesyl carbocation is converted to either the (6R)- or the (6S)-bisabolyl cations depending on the stereochemistry of the 6,1 closure. The (6R)-bisabolyl cation will then lead to the formation of (+)-alpha-santalene, while the (6S)-bisabolyl cation will give rise to (-)-endo-alpha-bergamotene and (+)-endo-beta-bergamotene. Small amounts of (-)-epi-beta-santalene are also formed from the (6R)-bisabolyl cation and small amounts of (-)-exo-alpha-bergamotene are formed from the (6S)-bisabolyl cation)
Substrates and products: (2Z,6Z)-farnesyl diphosphate -> (+)-endo-beta-bergamotene + diphosphate (because (2Z,6Z)-farnesyl diphosphate is not commercially available, in vitro enzymatic assays with both (2Z,6Z)-farnesyl diphosphate synthase and and SBS recombinant proteins are conducted using isopentenyl diphosphate and dimethylallyl diphosphate as substrates. No activity with geranyl diphosphate, (2E,6E)-farnesyl diphosphate, and (2E,6E,10E)-geranylgeranyl diphosphate. Multiproduct cyclization pathway for the cyclization of (2Z,6Z)-farnesyl diphosphate to class II sesquiterpenes by SBS: following dephosphorylation of (2Z,6Z)-farnesyl diphosphate, the (2Z,6Z)-farnesyl carbocation is converted to either the (6R)- or the (6S)-bisabolyl cations depending on the stereochemistry of the 6,1 closure. The (6R)-bisabolyl cation will then lead to the formation of (+)-alpha-santalene and (-)-epi-beta-santalene, while the (6S)-bisabolyl cation will give rise to (-)-exo-alpha-bergamotene, (-)-endo-alpha-bergamotene, and (+)-endo-beta-bergamotene); the enzyme is able to use neryl diphosphate and transform it into a product whose mass spectrum matches that of alpha-terpineol
Source tissue: leaf
Cloning: cloned in a bacterial expression vector with a polyhistidine tag located at the C-terminus of the protein. Expression of Z,Z-farnesyl diphosphate synthase and SBS in tobacco trichomes leads to the production of tomato class II sesquiterpenes
Names used: SBS